Regulon: YALI0_C22682g regulon (part 1 of 4)
Species: Yarrowia lipolytica CLIB122
Database: YEASTRACT+
Systematic name: YALI0_C22682g
Targets: 5299 genes: 0 with DNA binding evidence, 5299 with expression evidence, 0 with both
Sign: positive means that the factor raises the gene's expression

RNA-seq - wt vs TF deletion mutant (indirect evidence; PMID 28217743). Strain FKP598. Condition: YNB-PepYe (YNB + 20 g/L Glucose + 5 g/L Peptone + 5 g/L Yeast Extract). Genes positively regulated (14):
YALI0_A08327g, YALI0_A08888g, YALI0_A09196g, YALI0_A11627g, YALI0_A15169g, YALI0_B01100g, YALI0_C22682g, YALI0_D24816g, YALI0_E00616g, YALI0_E01364g, YALI0_E08998g, YALI0_E15840g, YALI0_E24255g, YALI0_F11209g

RNA-seq analysis - WT vs TF Deletion (indirect evidence; PMID 28217743). Strain FKP391. Condition: Grown overnight in YNB-PepYe at 28ºC. Cultures were passaged into fresh medium and collected at an OD600 of 1. Transcription factor gene deletion. Genes regulated, sign not stated (2114):
YALI0_A00110g, YALI0_A00154g, YALI0_A00198g, YALI0_A00418g, YALI0_A00440g, YALI0_A00506g, YALI0_A00825g, YALI0_A00847g, YALI0_A00869g, YALI0_A01001g, YALI0_A01023g, YALI0_A01067g, YALI0_A01111g, YALI0_A01133g, YALI0_A01353g, YALI0_A01375g, YALI0_A01441g, YALI0_A01463g, YALI0_A01485g, YALI0_A01760g, YALI0_A01782g, YALI0_A01848g, YALI0_A01958g, YALI0_A01980g, YALI0_A02002g,
YALI0_A02090g, YALI0_A02178g, YALI0_A02200g, YALI0_A02266g, YALI0_A02288g, YALI0_A02416g, YALI0_A02423g, YALI0_A02497g, YALI0_A02607g, YALI0_A02629g, YALI0_A02651g, YALI0_A02673g, YALI0_A02717g, YALI0_A02783g, YALI0_A02871g, YALI0_A02915g, YALI0_A02981g, YALI0_A03025g, YALI0_A03421g, YALI0_A03443g, YALI0_A03641g, YALI0_A03817g, YALI0_A03839g, YALI0_A03861g, YALI0_A03971g,
YALI0_A03993g, YALI0_A04631g, YALI0_A04675g, YALI0_A04873g, YALI0_A04895g, YALI0_A04939g, YALI0_A05027g, YALI0_A05159g, YALI0_A05181g, YALI0_A05379g, YALI0_A05555g, YALI0_A05885g, YALI0_A06061g, YALI0_A06435g, YALI0_A06479g, YALI0_A06611g, YALI0_A06633g, YALI0_A06677g, YALI0_A06699g, YALI0_A06743g, YALI0_A06908g, YALI0_A06952g, YALI0_A06974g, YALI0_A07084g, YALI0_A07128g,
YALI0_A07425g, YALI0_A07447g, YALI0_A07557g, YALI0_A07579g, YALI0_A07601g, YALI0_A07733g, YALI0_A07755g, YALI0_A07821g, YALI0_A08536g, YALI0_A08734g, YALI0_A08998g, YALI0_A09020g, YALI0_A09042g, YALI0_A09064g, YALI0_A09086g, YALI0_A09262g, YALI0_A09284g, YALI0_A09383g, YALI0_A09427g, YALI0_A09449g, YALI0_A09702g, YALI0_A09724g, YALI0_A09790g, YALI0_A09812g, YALI0_A09834g,
YALI0_A09856g, YALI0_A09900g, YALI0_A10010g, YALI0_A10120g, YALI0_A10252g, YALI0_A10296g, YALI0_A10310g, YALI0_A10549g, YALI0_A10681g, YALI0_A10725g, YALI0_A10747g, YALI0_A10769g, YALI0_A10945g, YALI0_A10967g, YALI0_A11143g, YALI0_A11561g, YALI0_A11759g, YALI0_A11781g, YALI0_A11891g, YALI0_A12133g, YALI0_A12155g, YALI0_A12177g, YALI0_A12199g, YALI0_A12419g, YALI0_A12441g,
YALI0_A12507g, YALI0_A12617g, YALI0_A12705g, YALI0_A13013g, YALI0_A13101g, YALI0_A13233g, YALI0_A13277g, YALI0_A13299g, YALI0_A13497g, YALI0_A14069g, YALI0_A14234g, YALI0_A14256g, YALI0_A14454g, YALI0_A14740g, YALI0_A15059g, YALI0_A15081g, YALI0_A15147g, YALI0_A15444g, YALI0_A15466g, YALI0_A15554g, YALI0_A15576g, YALI0_A15708g, YALI0_A15972g, YALI0_A16060g, YALI0_A16082g,
YALI0_A16170g, YALI0_A16214g, YALI0_A16291g, YALI0_A16379g, YALI0_A16467g, YALI0_A16720g, YALI0_A16819g, YALI0_A17020g, YALI0_A17061g, YALI0_A17127g, YALI0_A17149g, YALI0_A17171g, YALI0_A17193g, YALI0_A17237g, YALI0_A17259g, YALI0_A17281g, YALI0_A17314g, YALI0_A17424g, YALI0_A17534g, YALI0_A17600g, YALI0_A17666g, YALI0_A17831g, YALI0_A17875g, YALI0_A17919g, YALI0_A17985g,
YALI0_A18007g, YALI0_A18062g, YALI0_A18183g, YALI0_A18469g, YALI0_A18568g, YALI0_A18590g, YALI0_A18678g, YALI0_A18810g, YALI0_A18942g, YALI0_A18964g, YALI0_A18986g, YALI0_A19074g, YALI0_A19206g, YALI0_A19228g, YALI0_A19448g, YALI0_A19580g, YALI0_A19624g, YALI0_A19690g, YALI0_A19734g, YALI0_A19778g, YALI0_A19800g, YALI0_A19822g, YALI0_A19932g, YALI0_A19998g, YALI0_A20086g,
YALI0_A20152g, YALI0_A20174g, YALI0_A20207g, YALI0_A20273g, YALI0_A20328g, YALI0_A20350g, YALI0_A20372g, YALI0_A20526g, YALI0_A20658g, YALI0_A20724g, YALI0_A20768g, YALI0_A20790g, YALI0_A20900g, YALI0_A20944g, YALI0_A21098g, YALI0_A21120g, YALI0_A21131g, YALI0_A21153g, YALI0_A21175g, YALI0_A21197g, YALI0_A21351g, YALI0_A21373g, YALI0_A21395g, YALI0_A21417g, YALI0_A21439g,
YALI0_A21461g, YALI0_B00132g, YALI0_B00286g, YALI0_B00374g, YALI0_B00462g, YALI0_B00748g, YALI0_B00770g, YALI0_B00836g, YALI0_B00858g, YALI0_B00924g, YALI0_B00990g, YALI0_B01166g, YALI0_B01276g, YALI0_B01298g, YALI0_B01364g, YALI0_B01408g, YALI0_B01452g, YALI0_B01584g, YALI0_B01606g, YALI0_B01628g, YALI0_B01650g, YALI0_B01716g, YALI0_B01804g, YALI0_B01892g, YALI0_B01914g,
YALI0_B02178g, YALI0_B02244g, YALI0_B02332g, YALI0_B02420g, YALI0_B02442g, YALI0_B02464g, YALI0_B02662g, YALI0_B02684g, YALI0_B02706g, YALI0_B02728g, YALI0_B02772g, YALI0_B02816g, YALI0_B02852g, YALI0_B02882g, YALI0_B02992g, YALI0_B03036g, YALI0_B03058g, YALI0_B03080g, YALI0_B03124g, YALI0_B03190g, YALI0_B03410g, YALI0_B03542g, YALI0_B03630g, YALI0_B03652g, YALI0_B03850g,
YALI0_B03916g, YALI0_B03938g, YALI0_B04004g, YALI0_B04268g, YALI0_B04312g, YALI0_B04378g, YALI0_B04466g, YALI0_B04510g, YALI0_B04598g, YALI0_B04752g, YALI0_B04774g, YALI0_B04796g, YALI0_B04862g, YALI0_B05104g, YALI0_B05236g, YALI0_B05258g, YALI0_B05280g, YALI0_B05346g, YALI0_B05434g, YALI0_B05456g, YALI0_B05522g, YALI0_B05654g, YALI0_B05764g, YALI0_B05962g, YALI0_B06248g,
YALI0_B06347g, YALI0_B06556g, YALI0_B06710g, YALI0_B06809g, YALI0_B06875g, YALI0_B07007g, YALI0_B07095g, YALI0_B07117g, YALI0_B07161g, YALI0_B07359g, YALI0_B07711g, YALI0_B07755g, YALI0_B08030g, YALI0_B08074g, YALI0_B08096g, YALI0_B08140g, YALI0_B08184g, YALI0_B08206g, YALI0_B08272g, YALI0_B08360g, YALI0_B08448g, YALI0_B08470g, YALI0_B08558g, YALI0_B08624g, YALI0_B08712g,
YALI0_B08756g, YALI0_B08778g, YALI0_B08866g, YALI0_B08987g, YALI0_B09009g, YALI0_B09031g, YALI0_B09053g, YALI0_B09075g, YALI0_B09119g, YALI0_B09141g, YALI0_B09229g, YALI0_B09273g, YALI0_B09361g, YALI0_B09669g, YALI0_B09779g, YALI0_B09889g, YALI0_B09991g, YALI0_B09999g, YALI0_B10021g, YALI0_B10065g, YALI0_B10219g, YALI0_B10263g, YALI0_B10296g, YALI0_B10362g, YALI0_B10450g,
YALI0_B10494g, YALI0_B10560g, YALI0_B10582g, YALI0_B10714g, YALI0_B10736g, YALI0_B10780g, YALI0_B10846g, YALI0_B10890g, YALI0_B10934g, YALI0_B10956g, YALI0_B11000g, YALI0_B11066g, YALI0_B11088g, YALI0_B11154g, YALI0_B11572g, YALI0_B11748g, YALI0_B11792g, YALI0_B11946g, YALI0_B12078g, YALI0_B12100g, YALI0_B12122g, YALI0_B12188g, YALI0_B12254g, YALI0_B12320g, YALI0_B12342g,
YALI0_B12430g, YALI0_B12606g, YALI0_B12738g, YALI0_B12760g, YALI0_B12782g, YALI0_B12826g, YALI0_B12848g, YALI0_B12958g, YALI0_B13200g, YALI0_B13310g, YALI0_B13354g, YALI0_B13420g, YALI0_B13508g, YALI0_B13530g, YALI0_B13552g, YALI0_B13618g, YALI0_B13750g, YALI0_B13816g, YALI0_B13882g, YALI0_B13948g, YALI0_B13970g, YALI0_B13992g, YALI0_B14080g, YALI0_B14146g, YALI0_B14179g,
YALI0_B14201g, YALI0_B14333g, YALI0_B14443g, YALI0_B14487g, YALI0_B14509g, YALI0_B14575g, YALI0_B14597g, YALI0_B14641g, YALI0_B14729g, YALI0_B14751g, YALI0_B14795g, YALI0_B14927g, YALI0_B14971g, YALI0_B15015g, YALI0_B15125g, YALI0_B15147g, YALI0_B15180g, YALI0_B15202g, YALI0_B15268g, YALI0_B15290g, YALI0_B15422g, YALI0_B15444g, YALI0_B15510g, YALI0_B15598g, YALI0_B15686g,
YALI0_B15708g, YALI0_B15972g, YALI0_B16082g, YALI0_B16148g, YALI0_B16170g, YALI0_B16214g, YALI0_B16236g, YALI0_B16258g, YALI0_B16412g, YALI0_B16434g, YALI0_B16500g, YALI0_B16522g, YALI0_B16544g, YALI0_B16566g, YALI0_B16588g, YALI0_B16676g, YALI0_B16698g, YALI0_B16896g, YALI0_B16984g, YALI0_B17006g, YALI0_B17050g, YALI0_B17182g, YALI0_B17226g, YALI0_B17270g, YALI0_B17336g,
YALI0_B17446g, YALI0_B17512g, YALI0_B17534g, YALI0_B17556g, YALI0_B17798g, YALI0_B17820g, YALI0_B17908g, YALI0_B17930g, YALI0_B18040g, YALI0_B18062g, YALI0_B18172g, YALI0_B18194g, YALI0_B18304g, YALI0_B18414g, YALI0_B18458g, YALI0_B18502g, YALI0_B18546g, YALI0_B18568g, YALI0_B18590g, YALI0_B18656g, YALI0_B18722g, YALI0_B18759g, YALI0_B18920g, YALI0_B19030g, YALI0_B19096g,
YALI0_B19162g, YALI0_B19206g, YALI0_B19228g, YALI0_B19316g, YALI0_B19338g, YALI0_B19360g, YALI0_B19448g, YALI0_B19470g, YALI0_B19492g, YALI0_B19558g, YALI0_B19624g, YALI0_B19668g, YALI0_B19712g, YALI0_B19800g, YALI0_B19866g, YALI0_B20064g, YALI0_B20196g, YALI0_B20328g, YALI0_B20350g, YALI0_B20394g, YALI0_B20416g, YALI0_B20460g, YALI0_B20482g, YALI0_B20592g, YALI0_B20768g,
YALI0_B20790g, YALI0_B20812g, YALI0_B20856g, YALI0_B20878g, YALI0_B20922g, YALI0_B20944g, YALI0_B20988g, YALI0_B21120g, YALI0_B21142g, YALI0_B21186g, YALI0_B21230g, YALI0_B21274g, YALI0_B21296g, YALI0_B21362g, YALI0_B21494g, YALI0_B21538g, YALI0_B21560g, YALI0_B21582g, YALI0_B21714g, YALI0_B21780g, YALI0_B21846g, YALI0_B21868g, YALI0_B21890g, YALI0_B22132g, YALI0_B22198g,
YALI0_B22308g, YALI0_B22440g, YALI0_B22462g, YALI0_B22506g, YALI0_B22572g, YALI0_B22726g, YALI0_B22748g, YALI0_B22770g, YALI0_B22814g, YALI0_B23100g, YALI0_B23122g, YALI0_B23188g, YALI0_B23210g, YALI0_B23408g, YALI0_B23430g, YALI0_C00110g, YALI0_C00209g, YALI0_C00231g, YALI0_C00319g, YALI0_C00341g, YALI0_C00385g, YALI0_C00407g, YALI0_C00429g, YALI0_C00451g, YALI0_C00495g,
YALI0_C00605g, YALI0_C00649g, YALI0_C00671g, YALI0_C00693g, YALI0_C00803g, YALI0_C00847g, YALI0_C01045g, YALI0_C01089g, YALI0_C01133g, YALI0_C01177g, YALI0_C01485g, YALI0_C01507g, YALI0_C01595g, YALI0_C01617g, YALI0_C01738g, YALI0_C01760g, YALI0_C01859g, YALI0_C01925g, YALI0_C01991g, YALI0_C02211g, YALI0_C02387g, YALI0_C02409g, YALI0_C02475g, YALI0_C02629g, YALI0_C03003g,
YALI0_C03355g, YALI0_C03443g, YALI0_C03465g, YALI0_C03520g, YALI0_C03542g, YALI0_C03608g, YALI0_C03630g, YALI0_C03696g, YALI0_C03828g, YALI0_C03850g, YALI0_C03982g, YALI0_C04004g, YALI0_C04048g, YALI0_C04070g, YALI0_C04213g, YALI0_C04301g, YALI0_C04389g, YALI0_C04411g, YALI0_C04565g, YALI0_C04774g, YALI0_C04796g, YALI0_C04906g, YALI0_C05060g, YALI0_C05104g, YALI0_C05126g,
YALI0_C05170g, YALI0_C05258g, YALI0_C05324g, YALI0_C05346g, YALI0_C05489g, YALI0_C05511g, YALI0_C05599g, YALI0_C05621g, YALI0_C05687g, YALI0_C05753g, YALI0_C05907g, YALI0_C05973g, YALI0_C06083g, YALI0_C06149g, YALI0_C06171g, YALI0_C06193g, YALI0_C06215g, YALI0_C06237g, YALI0_C06303g, YALI0_C06325g, YALI0_C06347g, YALI0_C06369g, YALI0_C06424g, YALI0_C06446g, YALI0_C06490g,
YALI0_C06534g, YALI0_C06600g, YALI0_C06710g, YALI0_C06754g, YALI0_C06798g, YALI0_C06820g, YALI0_C06842g, YALI0_C06930g, YALI0_C06952g, YALI0_C06996g, YALI0_C07062g, YALI0_C07150g, YALI0_C07194g, YALI0_C07282g, YALI0_C07326g, YALI0_C07414g, YALI0_C07612g, YALI0_C07656g, YALI0_C07678g, YALI0_C07821g, YALI0_C07953g, YALI0_C08052g, YALI0_C08283g, YALI0_C08371g, YALI0_C08393g,
YALI0_C08481g, YALI0_C08767g, YALI0_C08811g, YALI0_C09009g, YALI0_C09163g, YALI0_C09218g, YALI0_C09284g, YALI0_C09350g, YALI0_C09438g, YALI0_C09504g, YALI0_C09548g, YALI0_C09570g, YALI0_C09636g, YALI0_C09658g, YALI0_C09845g, YALI0_C09904g, YALI0_C09988g, YALI0_C10098g, YALI0_C10120g, YALI0_C10142g, YALI0_C10230g, YALI0_C10252g, YALI0_C10428g, YALI0_C10450g, YALI0_C10494g,
YALI0_C10989g, YALI0_C11165g, YALI0_C11275g, YALI0_C11297g, YALI0_C11363g, YALI0_C11429g, YALI0_C11781g, YALI0_C11803g, YALI0_C11858g, YALI0_C12034g, YALI0_C12100g, YALI0_C12166g, YALI0_C12254g, YALI0_C12276g, YALI0_C12364g, YALI0_C12551g, YALI0_C12595g, YALI0_C12918g, YALI0_C13090g, YALI0_C13706g, YALI0_C13750g, YALI0_C14168g, YALI0_C14190g, YALI0_C14410g, YALI0_C14476g,
YALI0_C14520g, YALI0_C14542g, YALI0_C14630g, YALI0_C14674g, YALI0_C14696g, YALI0_C14718g, YALI0_C14806g, YALI0_C15004g, YALI0_C15026g, YALI0_C15048g, YALI0_C15092g, YALI0_C15114g, YALI0_C15136g, YALI0_C15230g, YALI0_C15246g, YALI0_C15268g, YALI0_C15488g, YALI0_C15554g, YALI0_C15653g, YALI0_C15719g, YALI0_C15741g, YALI0_C15873g, YALI0_C16203g, YALI0_C16247g, YALI0_C16434g,
YALI0_C16775g, YALI0_C16929g, YALI0_C17017g, YALI0_C17237g, YALI0_C17325g, YALI0_C17501g, YALI0_C17545g, YALI0_C17589g, YALI0_C17897g, YALI0_C17919g, YALI0_C18029g, YALI0_C18263g, YALI0_C18315g, YALI0_C18447g, YALI0_C18475g, YALI0_C18481g, YALI0_C18491g, YALI0_C18535g, YALI0_C18557g, YALI0_C18755g, YALI0_C19107g, YALI0_C19283g, YALI0_C19338g, YALI0_C19558g, YALI0_C19580g,
YALI0_C19624g, YALI0_C19646g, YALI0_C19682g, YALI0_C19690g, YALI0_C19712g, YALI0_C19734g, YALI0_C19822g, YALI0_C20053g, YALI0_C20060g, YALI0_C20066g, YALI0_C20097g, YALI0_C20119g, YALI0_C20141g, YALI0_C20207g, YALI0_C20251g, YALI0_C20265g, YALI0_C20295g, YALI0_C20339g, YALI0_C20405g, YALI0_C20427g, YALI0_C20625g, YALI0_C20669g, YALI0_C20757g, YALI0_C20801g, YALI0_C20977g,
YALI0_C21021g, YALI0_C21043g, YALI0_C21296g, YALI0_C21340g, YALI0_C21362g, YALI0_C21450g, YALI0_C21516g, YALI0_C21604g, YALI0_C21648g, YALI0_C21670g, YALI0_C21846g, YALI0_C22000g, YALI0_C22066g, YALI0_C22121g, YALI0_C22165g, YALI0_C22187g, YALI0_C22209g, YALI0_C22275g, YALI0_C22319g, YALI0_C22341g, YALI0_C22394g, YALI0_C22572g, YALI0_C22594g, YALI0_C22616g, YALI0_C22660g,
YALI0_C22748g, YALI0_C22770g, YALI0_C22792g, YALI0_C22836g, YALI0_C22946g, YALI0_C22968g, YALI0_C23034g, YALI0_C23078g, YALI0_C23166g, YALI0_C23298g, YALI0_C23342g, YALI0_C23386g, YALI0_C23496g, YALI0_C23518g, YALI0_C23562g, YALI0_C23617g, YALI0_C23639g, YALI0_C23661g, YALI0_C23815g, YALI0_C23837g, YALI0_C23859g, YALI0_C23991g, YALI0_C24013g, YALI0_C24079g, YALI0_C24101g,
YALI0_C24233g, YALI0_C24376g, YALI0_D00132g, YALI0_D00198g, YALI0_D00275g, YALI0_D00319g, YALI0_D00363g, YALI0_D00385g, YALI0_D00451g, YALI0_D00561g, YALI0_D00605g, YALI0_D00649g, YALI0_D00671g, YALI0_D00759g, YALI0_D00825g, YALI0_D00979g, YALI0_D01001g, YALI0_D01045g, YALI0_D01067g, YALI0_D01089g, YALI0_D01177g, YALI0_D01243g, YALI0_D01331g, YALI0_D01353g, YALI0_D01375g,
YALI0_D01628g, YALI0_D01716g, YALI0_D01738g, YALI0_D01760g, YALI0_D01782g, YALI0_D01914g, YALI0_D01936g, YALI0_D01980g, YALI0_D02024g, YALI0_D02046g, YALI0_D02068g, YALI0_D02189g, YALI0_D02277g, YALI0_D02321g, YALI0_D02453g, YALI0_D02519g, YALI0_D02585g, YALI0_D02651g, YALI0_D02695g, YALI0_D02995g, YALI0_D03069g, YALI0_D03245g, YALI0_D03465g, YALI0_D03509g, YALI0_D03575g,
YALI0_D03597g, YALI0_D03641g, YALI0_D03938g, YALI0_D03960g, YALI0_D04158g, YALI0_D04202g, YALI0_D04400g, YALI0_D04510g, YALI0_D04554g, YALI0_D04884g, YALI0_D04961g, YALI0_D05041g, YALI0_D05093g, YALI0_D05137g, YALI0_D05159g, YALI0_D05269g, YALI0_D05335g, YALI0_D05379g, YALI0_D05489g, YALI0_D05577g, YALI0_D05621g, YALI0_D05731g, YALI0_D05753g, YALI0_D05775g, YALI0_D05797g,
YALI0_D05863g, YALI0_D05929g, YALI0_D06039g, YALI0_D06061g, YALI0_D06149g, YALI0_D06259g, YALI0_D06347g, YALI0_D06369g, YALI0_D06391g, YALI0_D06479g, YALI0_D06688g, YALI0_D06710g, YALI0_D06732g, YALI0_D06798g, YALI0_D06842g, YALI0_D06886g, YALI0_D06974g, YALI0_D06996g, YALI0_D07040g, YALI0_D07062g, YALI0_D07084g, YALI0_D07106g, YALI0_D07260g, YALI0_D07282g, YALI0_D07304g,
YALI0_D07326g, YALI0_D07414g, YALI0_D07436g, YALI0_D07656g, YALI0_D07832g, YALI0_D07854g, YALI0_D07876g, YALI0_D07942g, YALI0_D07986g, YALI0_D08052g, YALI0_D08184g, YALI0_D08250g, YALI0_D08404g, YALI0_D08470g, YALI0_D08514g, YALI0_D08536g, YALI0_D08668g, YALI0_D08756g, YALI0_D08778g, YALI0_D08866g, YALI0_D08888g, YALI0_D08910g, YALI0_D08998g, YALI0_D09141g, YALI0_D09251g,
YALI0_D09427g, YALI0_D09449g, YALI0_D09493g, YALI0_D09625g, YALI0_D09647g, YALI0_D09691g, YALI0_D09801g, YALI0_D09889g, YALI0_D09933g, YALI0_D10021g, YALI0_D10043g, YALI0_D10109g, YALI0_D10234g, YALI0_D10274g, YALI0_D10483g, YALI0_D10505g, YALI0_D10615g, YALI0_D10659g, YALI0_D10725g, YALI0_D10791g, YALI0_D10813g, YALI0_D10835g, YALI0_D10923g, YALI0_D10945g, YALI0_D11022g,
YALI0_D11044g, YALI0_D11088g, YALI0_D11110g, YALI0_D11176g, YALI0_D11220g, YALI0_D11242g, YALI0_D11286g, YALI0_D11308g, YALI0_D11374g, YALI0_D11528g, YALI0_D11616g, YALI0_D11880g, YALI0_D11968g, YALI0_D12012g, YALI0_D12056g, YALI0_D12078g, YALI0_D12166g, YALI0_D12320g, YALI0_D12386g, YALI0_D12400g, YALI0_D12430g, YALI0_D12474g, YALI0_D12496g, YALI0_D12661g, YALI0_D12705g,
YALI0_D12749g, YALI0_D12771g, YALI0_D12793g, YALI0_D12815g, YALI0_D12859g, YALI0_D12881g, YALI0_D12903g, YALI0_D12947g, YALI0_D13024g, YALI0_D13046g, YALI0_D13200g, YALI0_D13464g, YALI0_D13486g, YALI0_D13640g, YALI0_D13772g, YALI0_D13882g, YALI0_D13904g, YALI0_D13948g, YALI0_D14080g, YALI0_D14300g, YALI0_D14366g, YALI0_D14498g, YALI0_D14542g, YALI0_D14586g, YALI0_D14608g,
YALI0_D14630g, YALI0_D14982g, YALI0_D15026g, YALI0_D15114g, YALI0_D15136g, YALI0_D15158g, YALI0_D15246g, YALI0_D15312g, YALI0_D15400g, YALI0_D15422g, YALI0_D15444g, YALI0_D15466g, YALI0_D15488g, YALI0_D15510g, YALI0_D15620g, YALI0_D15796g, YALI0_D15906g, YALI0_D16225g, YALI0_D16357g, YALI0_D16379g, YALI0_D16423g, YALI0_D16445g, YALI0_D16599g, YALI0_D16753g, YALI0_D16797g,
YALI0_D16940g, YALI0_D16962g, YALI0_D17006g, YALI0_D17028g, YALI0_D17050g, YALI0_D17072g, YALI0_D17116g, YALI0_D17138g, YALI0_D17160g, YALI0_D17182g, YALI0_D17380g, YALI0_D17402g, YALI0_D17446g, YALI0_D17468g, YALI0_D17512g, YALI0_D17534g, YALI0_D17556g, YALI0_D17578g, YALI0_D17666g, YALI0_D17688g, YALI0_D17798g, YALI0_D17842g, YALI0_D17930g, YALI0_D17988g, YALI0_D18062g,
YALI0_D18084g, YALI0_D18128g, YALI0_D18194g, YALI0_D18271g, YALI0_D18293g, YALI0_D18403g, YALI0_D18458g, YALI0_D18612g, YALI0_D18678g, YALI0_D18700g, YALI0_D18722g, YALI0_D18766g, YALI0_D18788g, YALI0_D18832g, YALI0_D18898g, YALI0_D18964g, YALI0_D19008g, YALI0_D19030g, YALI0_D19140g, YALI0_D19206g, YALI0_D19228g, YALI0_D19250g, YALI0_D19316g, YALI0_D19382g, YALI0_D19492g,
YALI0_D19580g, YALI0_D19646g, YALI0_D19866g, YALI0_D19998g, YALI0_D20020g, YALI0_D20306g, YALI0_D20394g, YALI0_D20416g, YALI0_D20482g, YALI0_D20526g, YALI0_D20570g, YALI0_D20592g, YALI0_D20768g, YALI0_D21032g, YALI0_D21076g, YALI0_D21098g, YALI0_D21186g, YALI0_D21208g, YALI0_D21384g, YALI0_D21560g, YALI0_D21582g, YALI0_D21593g, YALI0_D21890g, YALI0_D21978g, YALI0_D22110g,
YALI0_D22594g, YALI0_D22616g, YALI0_D22803g, YALI0_D22869g, YALI0_D23045g, YALI0_D23067g, YALI0_D23155g, YALI0_D23221g, YALI0_D23243g, YALI0_D23309g, YALI0_D23331g, YALI0_D23353g, YALI0_D23397g, YALI0_D23419g, YALI0_D23463g, YALI0_D23595g, YALI0_D23617g, YALI0_D23639g, YALI0_D23661g, YALI0_D23793g, YALI0_D23837g, YALI0_D23903g, YALI0_D23947g, YALI0_D24101g, YALI0_D24189g,
YALI0_D24211g, YALI0_D24299g, YALI0_D24321g, YALI0_D24343g, YALI0_D24431g, YALI0_D24541g, YALI0_D24563g, YALI0_D24585g, YALI0_D24629g, YALI0_D24728g, YALI0_D24750g, YALI0_D24830g, YALI0_D25058g, YALI0_D25168g, YALI0_D25212g, YALI0_D25322g, YALI0_D25388g, YALI0_D25520g, YALI0_D25542g, YALI0_D25586g, YALI0_D25696g, YALI0_D25850g, YALI0_D25872g, YALI0_D26081g, YALI0_D26147g,
YALI0_D26213g, YALI0_D26279g, YALI0_D26323g, YALI0_D26532g, YALI0_D26620g, YALI0_D26906g, YALI0_D26950g, YALI0_D27104g, YALI0_D27126g, YALI0_D27236g, YALI0_D27302g, YALI0_E00110g, YALI0_E00198g, YALI0_E00264g, YALI0_E00308g, YALI0_E00330g, YALI0_E00418g, YALI0_E00462g, YALI0_E00638g, YALI0_E00704g, YALI0_E00726g, YALI0_E00748g, YALI0_E00792g, YALI0_E00836g, YALI0_E00902g,
YALI0_E00990g, YALI0_E01034g, YALI0_E01056g, YALI0_E01078g, YALI0_E01100g, YALI0_E01144g, YALI0_E01188g, YALI0_E01298g, YALI0_E01320g, YALI0_E01430g, YALI0_E01474g, YALI0_E01540g, YALI0_E01562g, YALI0_E01584g, YALI0_E01606g, YALI0_E01628g, YALI0_E01650g, YALI0_E01672g, YALI0_E01694g, YALI0_E01738g, YALI0_E01782g, YALI0_E02002g, YALI0_E02046g, YALI0_E02068g, YALI0_E02112g,
YALI0_E02156g, YALI0_E02310g, YALI0_E02420g, YALI0_E02596g, YALI0_E02618g, YALI0_E02662g, YALI0_E02816g, YALI0_E02860g, YALI0_E02904g, YALI0_E03014g, YALI0_E03058g, YALI0_E03080g, YALI0_E03322g, YALI0_E03366g, YALI0_E03410g, YALI0_E03476g, YALI0_E03498g, YALI0_E03542g, YALI0_E03586g, YALI0_E03674g, YALI0_E03696g, YALI0_E03762g, YALI0_E03784g, YALI0_E03806g, YALI0_E03850g,
YALI0_E03872g, YALI0_E03916g, YALI0_E03938g, YALI0_E03960g, YALI0_E04070g, YALI0_E04202g, YALI0_E04224g, YALI0_E04290g, YALI0_E04312g, YALI0_E04422g, YALI0_E04488g, YALI0_E04532g, YALI0_E04598g, YALI0_E04620g, YALI0_E04697g, YALI0_E04719g, YALI0_E04961g, YALI0_E05005g, YALI0_E05049g, YALI0_E05093g, YALI0_E05203g, YALI0_E05225g, YALI0_E05247g, YALI0_E05313g, YALI0_E05357g,
YALI0_E05401g, YALI0_E05445g, YALI0_E05511g, YALI0_E05555g, YALI0_E05577g, YALI0_E05599g, YALI0_E05643g, YALI0_E05665g, YALI0_E05709g, YALI0_E05731g, YALI0_E05775g, YALI0_E05819g, YALI0_E05841g, YALI0_E05951g, YALI0_E05995g, YALI0_E06061g, YALI0_E06083g, YALI0_E06347g, YALI0_E06391g, YALI0_E06545g, YALI0_E06567g, YALI0_E06589g, YALI0_E06611g, YALI0_E06655g, YALI0_E06853g,
YALI0_E07051g, YALI0_E07139g, YALI0_E07161g, YALI0_E07205g, YALI0_E07271g, YALI0_E07381g, YALI0_E07491g, YALI0_E07766g, YALI0_E07810g, YALI0_E07920g, YALI0_E08030g, YALI0_E08074g, YALI0_E08096g, YALI0_E08338g, YALI0_E08360g, YALI0_E08382g, YALI0_E08387g, YALI0_E08392g, YALI0_E08536g, YALI0_E08756g, YALI0_E08888g, YALI0_E08932g, YALI0_E09064g, YALI0_E09284g, YALI0_E09306g,
YALI0_E09372g, YALI0_E09427g, YALI0_E09603g, YALI0_E09757g, YALI0_E09911g, YALI0_E09977g, YALI0_E10131g, YALI0_E10175g, YALI0_E10219g, YALI0_E10285g, YALI0_E10329g, YALI0_E10373g, YALI0_E10395g, YALI0_E10417g, YALI0_E10505g, YALI0_E10681g, YALI0_E10813g, YALI0_E10857g, YALI0_E10879g, YALI0_E11121g, YALI0_E11319g, YALI0_E11330g, YALI0_E11385g, YALI0_E11495g, YALI0_E11583g,
YALI0_E11671g, YALI0_E11693g, YALI0_E11803g, YALI0_E12023g, YALI0_E12067g, YALI0_E12081g, YALI0_E12221g, YALI0_E12287g, YALI0_E12331g, YALI0_E12419g, YALI0_E12441g, YALI0_E12463g, YALI0_E12485g, YALI0_E12595g, YALI0_E12617g, YALI0_E12661g, YALI0_E12683g, YALI0_E12947g, YALI0_E12969g, YALI0_E12991g, YALI0_E13035g, YALI0_E13145g, YALI0_E13233g, YALI0_E13321g, YALI0_E13442g,
YALI0_E13486g, YALI0_E13618g, YALI0_E13728g, YALI0_E13860g, YALI0_E13970g, YALI0_E14102g, YALI0_E14146g, YALI0_E14168g, YALI0_E14234g, YALI0_E14344g, YALI0_E14443g, YALI0_E14487g, YALI0_E14509g, YALI0_E14663g, YALI0_E14707g, YALI0_E14839g, YALI0_E14949g, YALI0_E14993g, YALI0_E15125g, YALI0_E15136g, YALI0_E15400g, YALI0_E15488g, YALI0_E15532g, YALI0_E15598g, YALI0_E15642g,
YALI0_E15664g, YALI0_E15796g, YALI0_E15818g, YALI0_E15906g, YALI0_E16016g, YALI0_E16192g, YALI0_E16258g, YALI0_E16280g, YALI0_E16368g, YALI0_E16434g, YALI0_E16456g, YALI0_E16478g, YALI0_E16555g, YALI0_E16599g, YALI0_E16753g, YALI0_E16885g, YALI0_E16907g, YALI0_E16951g, YALI0_E16973g, YALI0_E17215g, YALI0_E17281g, YALI0_E17413g, YALI0_E17479g, YALI0_E17545g, YALI0_E17611g,
YALI0_E17655g, YALI0_E17677g, YALI0_E17831g, YALI0_E17897g, YALI0_E17941g, YALI0_E18029g, YALI0_E18194g, YALI0_E18216g, YALI0_E18238g, YALI0_E18436g, YALI0_E18458g, YALI0_E18590g, YALI0_E18656g, YALI0_E18854g, YALI0_E18876g, YALI0_E18986g, YALI0_E19030g, YALI0_E19272g, YALI0_E19294g, YALI0_E19338g, YALI0_E19426g, YALI0_E19745g, YALI0_E19789g, YALI0_E19811g, YALI0_E19899g,
YALI0_E19921g, YALI0_E19943g, YALI0_E19965g, YALI0_E19987g, YALI0_E20031g, YALI0_E20207g, YALI0_E20273g, YALI0_E20405g, YALI0_E20449g, YALI0_E20471g, YALI0_E20559g, YALI0_E20603g, YALI0_E20625g, YALI0_E20647g, YALI0_E20669g, YALI0_E20691g, YALI0_E20713g, YALI0_E20801g, YALI0_E20823g, YALI0_E20911g, YALI0_E20955g, YALI0_E20977g, YALI0_E20999g, YALI0_E21351g, YALI0_E21758g,
YALI0_E21780g, YALI0_E21868g, YALI0_E21912g, YALI0_E21934g, YALI0_E22022g, YALI0_E22066g, YALI0_E22286g, YALI0_E22352g, YALI0_E22440g, YALI0_E22484g, YALI0_E22506g, YALI0_E22605g, YALI0_E22627g, YALI0_E22649g, YALI0_E22671g, YALI0_E22737g, YALI0_E22781g, YALI0_E22803g, YALI0_E22880g, YALI0_E22935g, YALI0_E23001g, YALI0_E23192g, YALI0_E23265g, YALI0_E23287g, YALI0_E23320g,
YALI0_E23342g, YALI0_E23364g, YALI0_E23474g, YALI0_E23518g, YALI0_E23694g, YALI0_E23738g, YALI0_E23749g, YALI0_E23859g, YALI0_E23947g, YALI0_E23991g, YALI0_E24101g, YALI0_E24123g, YALI0_E24167g, YALI0_E24189g, YALI0_E24211g, YALI0_E24387g, YALI0_E24453g, YALI0_E24519g, YALI0_E24541g, YALI0_E24585g, YALI0_E24629g, YALI0_E24651g, YALI0_E24673g, YALI0_E24915g, YALI0_E25069g,
YALI0_E25091g, YALI0_E25135g, YALI0_E25179g, YALI0_E25201g, YALI0_E25223g, YALI0_E25608g, YALI0_E25674g, YALI0_E25696g, YALI0_E25740g, YALI0_E25762g, YALI0_E25806g, YALI0_E25845g, YALI0_E25850g, YALI0_E26004g, YALI0_E26125g, YALI0_E26169g, YALI0_E26235g, YALI0_E26279g, YALI0_E26433g, YALI0_E26455g, YALI0_E26686g, YALI0_E26719g, YALI0_E26763g, YALI0_E26829g, YALI0_E26851g,
YALI0_E26917g, YALI0_E26961g, YALI0_E26983g, YALI0_E27005g, YALI0_E27115g, YALI0_E27203g, YALI0_E27225g, YALI0_E27390g, YALI0_E27588g, YALI0_E27632g, YALI0_E27654g, YALI0_E27715g, YALI0_E27786g, YALI0_E27830g, YALI0_E27852g, YALI0_E27874g, YALI0_E27896g, YALI0_E27940g, YALI0_E27962g, YALI0_E27984g, YALI0_E28204g, YALI0_E28270g, YALI0_E28314g, YALI0_E28336g, YALI0_E28468g,
YALI0_E28644g, YALI0_E28721g, YALI0_E28743g, YALI0_E28787g, YALI0_E28809g, YALI0_E28853g, YALI0_E28919g, YALI0_E28941g, YALI0_E28963g, YALI0_E29007g, YALI0_E29029g, YALI0_E29205g, YALI0_E29381g, YALI0_E29491g, YALI0_E29601g, YALI0_E29645g, YALI0_E29909g, YALI0_E29931g, YALI0_E29953g, YALI0_E29975g, YALI0_E30019g, YALI0_E30085g, YALI0_E30151g, YALI0_E30327g, YALI0_E30393g,
YALI0_E30481g, YALI0_E30525g, YALI0_E30613g, YALI0_E30657g, YALI0_E30701g, YALI0_E30723g, YALI0_E30877g, YALI0_E30921g, YALI0_E30965g, YALI0_E30987g, YALI0_E31009g, YALI0_E31031g, YALI0_E31130g, YALI0_E31273g, YALI0_E31339g, YALI0_E31427g, YALI0_E31493g, YALI0_E31537g, YALI0_E31766g, YALI0_E31772g, YALI0_E31889g, YALI0_E31933g, YALI0_E32035g, YALI0_E32153g, YALI0_E32175g,
YALI0_E32197g, YALI0_E32219g, YALI0_E32263g, YALI0_E32285g, YALI0_E32329g, YALI0_E32351g, YALI0_E32483g, YALI0_E32494g, YALI0_E32637g, YALI0_E32659g, YALI0_E32681g, YALI0_E32725g, YALI0_E32736g, YALI0_E32769g, YALI0_E32879g, YALI0_E32967g, YALI0_E32989g, YALI0_E33033g, YALI0_E33099g, YALI0_E33209g, YALI0_E33297g, YALI0_E33377g, YALI0_E33429g, YALI0_E33495g, YALI0_E33693g,
YALI0_E33759g, YALI0_E33774g, YALI0_E33847g, YALI0_E33869g, YALI0_E33913g, YALI0_E33935g, YALI0_E34045g, YALI0_E34155g, YALI0_E34170g, YALI0_E34221g, YALI0_E34243g, YALI0_E34265g, YALI0_E34375g, YALI0_E34507g, YALI0_E34529g, YALI0_E34650g, YALI0_E34672g, YALI0_E34727g, YALI0_E34749g, YALI0_E34771g, YALI0_E34881g, YALI0_E34903g, YALI0_E34947g, YALI0_E35024g, YALI0_E35112g,
YALI0_F00242g, YALI0_F00308g, YALI0_F00330g, YALI0_F00352g, YALI0_F00374g, YALI0_F00396g, YALI0_F00704g, YALI0_F00924g, YALI0_F01034g, YALI0_F01100g, YALI0_F01210g, YALI0_F01232g, YALI0_F01320g, YALI0_F01452g, YALI0_F01672g, YALI0_F01694g, YALI0_F01859g, YALI0_F01903g, YALI0_F01947g, YALI0_F01969g, YALI0_F01991g, YALI0_F02046g, YALI0_F02101g, YALI0_F02233g, YALI0_F02409g,
YALI0_F02607g, YALI0_F02629g, YALI0_F02717g, YALI0_F02783g, YALI0_F02827g, YALI0_F02849g, YALI0_F02893g, YALI0_F02937g, YALI0_F03069g, YALI0_F03113g, YALI0_F03322g, YALI0_F03344g, YALI0_F03366g, YALI0_F03432g, YALI0_F03498g, YALI0_F03520g, YALI0_F03619g, YALI0_F03630g, YALI0_F03663g, YALI0_F03685g, YALI0_F03795g, YALI0_F03861g, YALI0_F03905g, YALI0_F03993g, YALI0_F04081g,
YALI0_F04169g, YALI0_F04191g, YALI0_F04213g, YALI0_F04290g, YALI0_F04444g, YALI0_F04466g, YALI0_F04576g, YALI0_F04730g, YALI0_F04752g, YALI0_F04774g, YALI0_F04972g, YALI0_F05038g, YALI0_F05060g, YALI0_F05104g, YALI0_F05126g, YALI0_F05192g, YALI0_F05214g, YALI0_F05258g, YALI0_F05302g, YALI0_F05390g, YALI0_F05434g, YALI0_F05456g, YALI0_F05588g, YALI0_F05610g, YALI0_F05720g,
YALI0_F05764g, YALI0_F05803g, YALI0_F05874g, YALI0_F05918g, YALI0_F05940g, YALI0_F05984g, YALI0_F06072g, YALI0_F06094g, YALI0_F06138g, YALI0_F06226g, YALI0_F06336g, YALI0_F06358g, YALI0_F06402g, YALI0_F06468g, YALI0_F06600g, YALI0_F06622g, YALI0_F06688g, YALI0_F06710g, YALI0_F06754g, YALI0_F06776g, YALI0_F07106g, YALI0_F07128g, YALI0_F07194g, YALI0_F07238g, YALI0_F07315g,
